Pathway: glycolysis
Organism: Gloeothece citriformis (strain PCC 7424) (Cyanothece sp. (strain PCC 7424))

Class: Carbohydrate degradation

Sub-pathway: D-glyceraldehyde 3-phosphate and glycerone phosphate from D-glucose
Step 2 of 4: Glucose-6-phosphate isomerase, gene pgi (PCC7424_3777), UniProt B7KJ74, EC 5.3.1.9
  alpha-D-glucose 6-phosphate = beta-D-fructose 6-phosphate [RHEA:11816]
  Location: Cytoplasm
  Function: Catalyzes the reversible isomerization of glucose-6-phosphate to fructose-6-phosphate.
  Evidence for the pathway: by sequence model

Sub-pathway: D-glyceraldehyde 3-phosphate from glycerone phosphate
Step 1 of 1: Triosephosphate isomerase, gene tpiA (PCC7424_4008), UniProt B7KL10, EC 5.3.1.1
  D-glyceraldehyde 3-phosphate = dihydroxyacetone phosphate [RHEA:18585]
  Location: Cytoplasm
  Function: Involved in the gluconeogenesis. Catalyzes stereospecifically the conversion of dihydroxyacetone phosphate (DHAP) to D-glyceraldehyde-3-phosphate (G3P).
  Evidence for the pathway: by sequence model

Sub-pathway: pyruvate from D-glyceraldehyde 3-phosphate
Step 2 of 5: Phosphoglycerate kinase, gene pgk (PCC7424_1584), UniProt B7K9Q5, EC 2.7.2.3
  (2R)-3-phosphoglycerate + ATP = (2R)-3-phospho-glyceroyl phosphate + ADP [RHEA:14801]
  Location: Cytoplasm
  Evidence for the pathway: by sequence model
Step 3 of 5: 2,3-bisphosphoglycerate-dependent phosphoglycerate mutase, gene gpmA (PCC7424_2353), UniProt B7KIT8, EC 5.4.2.11
  (2R)-2-phosphoglycerate = (2R)-3-phosphoglycerate [RHEA:15901]
  Evidence for the pathway: by sequence model
Step 3 of 5: 2,3-bisphosphoglycerate-independent phosphoglycerate mutase, gene gpmI (PCC7424_2210), UniProt B7KGG1, EC 5.4.2.12
  (2R)-2-phosphoglycerate = (2R)-3-phosphoglycerate [RHEA:15901]
  Cofactors: Mn(2+)
  Evidence for the pathway: by sequence model
Step 4 of 5: Enolase, gene eno (PCC7424_4022), UniProt B7KL24, EC 4.2.1.11
  (2R)-2-phosphoglycerate = phosphoenolpyruvate + H2O [RHEA:10164]
  Cofactors: Mg(2+)
  Location: Cytoplasm. Secreted. Cell surface
  Function: Catalyzes the reversible conversion of 2-phosphoglycerate (2-PG) into phosphoenolpyruvate (PEP). It is essential for the degradation of carbohydrates via glycolysis.
  Evidence for the pathway: by sequence model
